Thiamine diphosphate biosynthesis in Mycolicibacterium gilvum (strain PYR-GCK) (Mycobacterium gilvum (strain PYR-GCK))

Class: Cofactor biosynthesis

Sub-pathway: thiamine phosphate from 4-amino-2-methyl-5-diphosphomethylpyrimidine and 4-methyl-5-(2-phosphoethyl)-thiazole
Step 1 of 1: Thiamine-phosphate synthase, gene thiE (Mflv_0198), UniProt A4T2R5, EC 2.5.1.3
  2-[(2R,5Z)-2-carboxy-4-methylthiazol-5(2H)-ylidene]ethyl phosphate + 4-amino-2-methyl-5-(diphosphooxymethyl)pyrimidine + 2 H(+) = thiamine phosphate + CO2 + diphosphate [RHEA:47844]
  2-(2-carboxy-4-methylthiazol-5-yl)ethyl phosphate + 4-amino-2-methyl-5-(diphosphooxymethyl)pyrimidine + 2 H(+) = thiamine phosphate + CO2 + diphosphate [RHEA:47848]
  4-methyl-5-(2-phosphooxyethyl)-thiazole + 4-amino-2-methyl-5-(diphosphooxymethyl)pyrimidine + H(+) = thiamine phosphate + diphosphate [RHEA:22328]
  Cofactors: Mg(2+)
  Function: Condenses 4-methyl-5-(beta-hydroxyethyl)thiazole monophosphate (THZ-P) and 2-methyl-4-amino-5-hydroxymethyl pyrimidine pyrophosphate (HMP-PP) to form thiamine monophosphate (TMP).
  Evidence for the pathway: by sequence model
